SK&F 104078
Rattus norvegicus, Comparative Toxicogenomics Database, MeSH C054935

Interactions in context:
- SK&F 104078 binds to and results in decreased activity of ADRA2A protein (PMID 8397342)
